RHEA:25000: N,N-dihydroxy-L-phenylalanine + H(+) = (E)-phenylacetaldehyde oxime + CO2 + H2O

Participants:
- N,N-dihydroxy-L-phenylalanine [N,N-dihydroxy-L-phenylalaninate]: CHEBI:58727; formula C9H10NO4, charge -1; SMILES O=C([O-])[C@H](Cc1ccccc1)N(O)O
- H(+) [hydron]: CHEBI:15378; formula H, charge 1; SMILES [H+]
- (E)-phenylacetaldehyde oxime: CHEBI:47793; formula C8H9NO, charge 0; SMILES O/N=C/Cc1ccccc1
- CO2 [carbon dioxide]: CHEBI:16526; formula CO2, charge 0; SMILES O=C=O
- H2O [water]: CHEBI:15377; formula H2O, charge 0; SMILES O
Reaction SMILES (left to right): O=C([O-])[C@H](CC1=CC=CC=C1)N(O)O.[H+]>>O/N=C/CC1=CC=CC=C1.O=C=O.[H]O[H]
Status: approved, chemically balanced.
Cross-references: MetaCyc RXN-12068; KEGG R09581
Comment: RHEA:25000 part of RHEA:33263

Literature: PMID:25015725, PMID:10799553
